Reaction: 5-fluoro-5-deoxy-D-ribose 1-phosphate (MNXM10305) + adenine (MNXM168) = 5'-deoxy-5'-fluoroadenosine (MNXM4379) + phosphate (MNXM9)
Mass and charge balanced.
Compounds:
- 5-fluoro-5-deoxy-D-ribose 1-phosphate (MNXM10305; metacycM:CPD-12706), C5H8FO7P, charge -2, SMILES O=P([O-])([O-])O[C@H]1O[C@H](CF)[C@@H](O)[C@H]1O
- adenine (MNXM168; chebi:16708), C5H5N5, charge 0, SMILES NC1=C2N=CNC2=NC=N1
- 5'-deoxy-5'-fluoroadenosine (MNXM4379; chebi:12060), C10H12FN5O3, charge 0, SMILES NC1=NC=NC2=C1N=CN2[C@@H]1O[C@H](CF)[C@@H](O)[C@H]1O
- phosphate (MNXM9; chebi:43474), HO4P, charge -2, SMILES [H]OP(=O)([O-])[O-]

The same reaction in each source database:
- MetaCyc: 5'-deoxy-5'-fluoroadenosine + phosphate <=> adenine + 5-fluoro-5-deoxy-D-ribose 1-phosphate
- ModelSEED: Phosphate + 5'-Deoxy-5'-fluoroadenosine = Adenine + 5-fluoro-5-deoxy-D-ribose-1-phosphate

Names: 5'-deoxy-5'-fluoroadenosine phosphorylase; RXN-11743.c; purine-nucleoside phosphorylase
EC numbers: 2.4.2.1 (purine-nucleoside phosphorylase)
Source identifiers: MetaCyc RXN-11743, ModelSEED rxn22093
MetaNetX MNXR117132
